Pathway: glycerol degradation via glycerol kinase pathway
Organism: Nitratidesulfovibrio vulgaris (strain DSM 19637 / Miyazaki F) (Desulfovibrio vulgaris)

Class: Polyol metabolism

Sub-pathway: sn-glycerol 3-phosphate from glycerol
Step 1 of 1: Glycerol kinase, gene glpK (DvMF_0809), UniProt B8DL62, EC 2.7.1.30
  glycerol + ATP = sn-glycerol 3-phosphate + ADP + H(+) [RHEA:21644]
  Regulation: Inhibited by fructose 1,6-bisphosphate (FBP).
  Evidence for the pathway: by sequence model
